Pathway figure: Dietary Approaches to Improve Efficacy and Control Side Effects of Levodopa Therapy in Parkinson's Disease: A Systematic Review
Paper: Dietary Approaches to Improve Efficacy and Control Side Effects of Levodopa Therapy in Parkinson's Disease: A Systematic Review. Jikke T Boelens Keun, et al. Adv Nutr. 2021 Nov;12(6):2265-2287. PMC8634393, F3

Caption: Levodopa pathway and nutritional interventions in patients with PD. Nutritional interventions (in orange) may interact at multiple sites within the levodopa metabolism pathway to increase the efficacy or temper the side effects of levodopa therapy. Levodopa is absorbed from the intestine to the systemic circulation and nutritional interventions that improve this absorption across the intestinal wall include PRDs, dietary fiber, caffeine, and vitamin C. Similarly, transportation across the BBB from the bloodstream to the brain is facilitated by PRDs. In the periphery, levodopa is partly metabolized by COMT-mediated methylation. Soybeans may potentially act as COMT inhibitors by preventing this metabolism. Furthermore, this methylation reaction requires CH3 donation by SAM, which is subsequently converted into SAH. Eventually, this leads to elevated homocysteine concentrations, a risk factor for peripheral neuropathy, osteoporosis, oxidative stress, and cardiovascular diseases. Alleviation of homocysteine concentrations occurs either through trans-sulfuration to cysteine or through remethylation to methionine. This first reaction requires vitamin B-6. The second reaction requires vitamin B-12 and donation of CH3 by the folate cycle, which, in turn, requires folic acid (vitamin B-9). B vitamin supplements, including vitamin B-12, vitamin B-6, and folic acid, can effectively attenuate hyperhomocysteinemia and have the potency to treat or prevent related complications. AAAD, aromatic l-amino acid decarboxylase; BBB, blood–brain barrier; CH3, methyl group; COMT, catechol O-methyltransferase; L-dopa, levodopa; LNAA, large neutral amino acid; PD, Parkinson's Disease; PRD, protein redistribution diet; SAH, S-adenosylhomocysteine; SAM, S-adenosylmethionine; 3-OMD, 3-O-methyldopa.
